Possible Homo sapiens genes, matched automatically to the figure's text: WDTC1, TCF23, MICE, P2RY12, P2RY1, GNAQ, GNA11, GNA14, GNA15, GNAO1, GNAI1, GNAI2, GNAI3, GNAT1, GNAT2, GNAT3, GNAZ, GPR162

Caption: Model depicting pathways involved in activation and inactivation of nPKCη. nPKCη is activated by ADP via P2Y1 receptor coupled to the Gqpathway. Furthermore, nPKCη is down-regulated by activated integrin αIIbβ3 induced outside-in signaling via PP1cγ phosphatase. Upon activation, nPKCη positively regulates ADP-induced thromboxane generation without affecting platelet aggregation and dense granule secretion.
Paper: Mechanism of Activation and Functional Role of Protein Kinase Cη in  Human  Platelets. Yamini S. Bynagari, et al. J Biol Chem. 2009 May 15;284(20):13413-13421. PMC2679441, F9
Pathway figure: Model depicting pathways involved in activation and inactivation of  nPKCη
